MNXR144707: anteisopentadecanoyl-UDP-glucosyltransferase (diglucosyl)

Reaction: UDP + Diglucosyl-1,2 dianteisopentadecanoylglycerol = UDP-alpha-D-glucose + Monoglucosyl-1,2 dianteisopentadecanoylglycerol
Not balanced or not checked.
Compounds:
- UDP (MNXM1102128; chebi:58223), C9H11N2O12P2, charge -3, SMILES O=C1C=CN([C@@H]2O[C@H](COP(=O)([O-])OP(=O)([O-])[O-])[C@@H](O)[C@H]2O)C(=O)N1
- Diglucosyl-1,2 dianteisopentadecanoylglycerol (MNXM6241; seedM:cpd15735)
- UDP-alpha-D-glucose (MNXM1364019; chebi:58885), C15H22N2O17P2, charge -2, SMILES O=C1C=CN([C@@H]2O[C@H](COP(=O)([O-])OP(=O)([O-])O[C@H]3O[C@H](CO)[C@@H](O)[C@H](O)[C@H]3O)[C@@H](O)[C@H]2O)C(=O)N1
- Monoglucosyl-1,2 dianteisopentadecanoylglycerol (MNXM7536; seedM:cpd15744)

The same reaction in each source database:
- ModelSEED rxn10278 (anteisopentadecanoyl-UDP-glucosyltransferase (diglucosyl)): UDP-glucose + Monoglucosyl-1,2 dianteisopentadecanoylglycerol = UDP + Diglucosyl-1,2 dianteisopentadecanoylglycerol
